RHEA:70451: an N(1)-ethyl-2'-deoxyadenosine in single-stranded DNA + 2-oxoglutarate + O2 = a 2'-deoxyadenosine in single-stranded DNA + acetaldehyde + succinate + CO2 + H(+)

Left side:
- an N(1)-ethyl-2'-deoxyadenosine in single-stranded DNA: GENERIC:17899; reactive part N(1)-ethyl-dAMP residue (CHEBI:189555)
- 2-oxoglutarate [2-oxoglutarate(2−)]: CHEBI:16810; formula C5H4O5, charge -2; SMILES O=C([O-])CCC(=O)C(=O)[O-]
- O2 [dioxygen]: CHEBI:15379; formula O2, charge 0; SMILES O=O
Right side:
- a 2'-deoxyadenosine in single-stranded DNA: GENERIC:17896; reactive part dAMP residue (CHEBI:90615)
- acetaldehyde: CHEBI:15343; formula C2H4O, charge 0; SMILES CC=O
- succinate [succinate(2−)]: CHEBI:30031; formula C4H4O4, charge -2; SMILES O=C([O-])CCC(=O)[O-]
- CO2 [carbon dioxide]: CHEBI:16526; formula CO2, charge 0; SMILES O=C=O
- H(+) [hydron]: CHEBI:15378; formula H, charge 1; SMILES [H+]
Reaction SMILES (left to right): *O[C@H]1C[C@H](N2C=NC3=C2N=C[N+](CC)=C3N)O[C@@H]1COP(*)(=O)[O-].O=C([O-])CCC(=O)C(=O)[O-].O=O>>*O[C@H]1C[C@H](N2C=NC3=C2N=CN=C3N)O[C@@H]1COP(*)(=O)[O-].[H]C(C)=O.O=C([O-])CCC(=O)[O-].O=C=O.[H+]
Status: approved, chemically balanced.
Cross-references: EcoCyc RXN0-986; MetaCyc RXN0-986

Literature: PMID:12486230
